Caption: Potential metabolic pathways disturbed in T2DM rats after treatment with HD. Note: the blue frame represents the metabolic pathway, the green frame represents the rise of potential biomarkers, and the yellow frame represents the decline of potential biomarkers.
Paper: Urinary Metabolomics Study of the Intervention Effect of Hypoglycemic Decoction on Type 2 Diabetes Mellitus Rats Model. Lin-Lin Pan, et al. Evid Based Complement Alternat Med. 2019;2019:1394641. PMC6925725, Figure 14
Pathway figure: Potential metabolic pathways disturbed in T2DM rats after treatment with HD
